# N-acetylisoniazid amidohydrolase
KEGG reaction R08249

Equation:
N-Acetylisoniazid + H2O <=> Acetylhydrazine + Isonicotinic acid

Compounds:
- H2O (C00001, H2O)
- Isonicotinic acid (C07446, C6H5NO2)
- Acetylhydrazine (C07447, C2H6N2O)
- N-Acetylisoniazid (C07585, C8H9N3O2)

Substrate-product pairs:
- Isonicotinic acid / N-Acetylisoniazid (RC00162)
- Acetylhydrazine / N-Acetylisoniazid (RC00962)

Pathways:
- Drug metabolism - other enzymes (map00983)

Enzymes:
- carboxylesterase (EC 3.1.1.1)
- (EC 3.5.1.-)

Orthologs:
- carboxylesterase 1 (CES1, K01044): human CES1

Comment:
- hepatic amidase
- carboxylesterases (ec 3.1.1.1) also have some amidohydrolase activities
